Pathway: pectin degradation
Organism: Ambrosia artemisiifolia (Common ragweed)

Class: Glycan metabolism

Sub-pathway: 2-dehydro-3-deoxy-D-gluconate from pectin
Step 2 of 5: Pectate lyase 5, UniProt P27759, EC 4.2.2.2
  Eliminative cleavage of (1->4)-alpha-D-galacturonan to give oligosaccharides with 4-deoxy-alpha-D-galact-4-enuronosyl groups at their non-reducing ends.
  Cofactors: Ca(2+)
  Function: Has pectate lyase activity.
Step 2 of 5: Pectate lyase 1, UniProt P27760, EC 4.2.2.2
  Eliminative cleavage of (1->4)-alpha-D-galacturonan to give oligosaccharides with 4-deoxy-alpha-D-galact-4-enuronosyl groups at their non-reducing ends.
  Cofactors: Ca(2+)
  Function: Has pectate lyase activity.
Step 2 of 5: Pectate lyase 2, UniProt P27761, EC 4.2.2.2
  Eliminative cleavage of (1->4)-alpha-D-galacturonan to give oligosaccharides with 4-deoxy-alpha-D-galact-4-enuronosyl groups at their non-reducing ends.
  Cofactors: Ca(2+)
  Function: Has pectate lyase activity.
Step 2 of 5: Pectate lyase 4, UniProt P27762, EC 4.2.2.2
  Eliminative cleavage of (1->4)-alpha-D-galacturonan to give oligosaccharides with 4-deoxy-alpha-D-galact-4-enuronosyl groups at their non-reducing ends.
  Cofactors: Ca(2+)
  Function: Has pectate lyase activity.
Step 2 of 5: Pectate lyase 3, UniProt P28744, EC 4.2.2.2
  Eliminative cleavage of (1->4)-alpha-D-galacturonan to give oligosaccharides with 4-deoxy-alpha-D-galact-4-enuronosyl groups at their non-reducing ends.
  Cofactors: Ca(2+)
  Function: Has pectate lyase activity.
